COBL (Homo sapiens): relations recorded in Comparative Toxicogenomics Database
Pathway Commons computed the links between genes from records about chemicals. Many just mean that two genes share a chemical or a treatment in the cited papers.

COBL has its expression controlled by NOG [PMID 27188386]; TGFB1 [PMID 30165855].
COBL is affected by 17beta-estradiol [PMID 23019147, 30165855]; 4,4'-sulfonyldiphenol [PMID 31601247]; CGP 52608 [PMID 28238834]; FR900359 [PMID 37730182]; N(alpha)-methyl-L-tryptophan [PMID 31054353]; O-methyleugenol [PMID 32234424]; Resveratrol [PMID 23557933]; aflatoxin B1 [PMID 19770486, 20106945, 21641981, 30157460]; belinostat [PMID 27188386]; benzo[a]pyrene [PMID 19770486, 20106945, 21632981, 22316170, 27901495, 30157460 and 1 more]; benzo[a]pyrene diol epoxide I [PMID 19150397, 20018196, 26238291]; bisphenol A [PMID 31601247]; caffeine [PMID 35688186]; carbamazepine [PMID 25979313]; cisplatin [PMID 27392435]; copper(II) sulfate [PMID 18579281, 19549813]; coumarin [PMID 35688186]; coumestrol [PMID 19167446]; cyclosporin A [PMID 20106945, 25562108]; dorsomorphin [PMID 27188386]; doxorubicin [PMID 29803840]; entinostat [PMID 26272509, 27188386]; fenfluramine [PMID 22140631]; fulvestrant [PMID 31601247]; methylmercury chloride [PMID 23179753, 26272509, 27188386].
COBL is affected by nickel atom [PMID 24768652, 25583101]; panobinostat [PMID 26272509, 27188386]; paracetamol [PMID 21420995, 22230336, 26690555, 29067470, 32479839, 33387578]; propanal [PMID 26079696]; sunitinib [PMID 31533062]; testosterone [PMID 33359661]; trichostatin A [PMID 24935251, 26272509, 27188386]; triclosan [PMID 30510588]; valproic acid [PMID 23179753, 24383497, 26272509, 27188386, 28001369].
COBL is in a complex with RORA.